Reaction catalysed:
- [protein]-L-tryptophan + O2 = [protein]-N-formyl-L-kynurenine

This is EC 1.13.11.26, peptide-tryptophan 2,3-dioxygenase.
Other names: pyrrolooxygenase; tryptophan pyrrolooxygenase
Class: Oxidoreductases (EC 1.-.-.-) > Acting on single donors with incorporation of molecular oxygen (oxygenases). The oxygen incorporated need not be derived from O2 (EC 1.13.-.-) > With incorporation of two atoms of oxygen (EC 1.13.11.-)
Comments:
- Also acts on tryptophan.
